Laminin-332 complex variant B
Organism: Homo sapiens
Complex Portal accession: CPX-3165
Also called: LM-5B; LM-3B32; Laminin-5B complex
Assembly: Heterotrimer.

Major component of basment membranes which binds to cells via a high affinity, cell-surface receptor. Role in the attachment, migration and organization of cells into tissues during embryonic development by interacting with other extracellular matrix components. Laminin-5 is thought to be involved in cell adhesion via integrin alpha-3/beta-1 in focal adhesion and integrin alpha-6/beta-4 in hemidesmosomes, signal transduction via tyrosine phosphorylation of pp125-FAK and p80, differentiation of keratinocytes.

Properties: Complex glycoprotein, consisting of three different polypeptide chains (alpha, beta, gamma), which are bound to each other by disulfide bonds into a cross-shaped molecule comprising one long and three short arms with globules at each end. Laminin-332 variant A (CPX-1774) only differs from this complex by the length of the alpha chain isoform.

Gene Ontology: laminin-5 complex (GO:0005610); extracellular matrix structural constituent (GO:0005201); regulation of cell migration (GO:0030334); regulation of embryonic development (GO:0045995); regulation of cell adhesion (GO:0030155)

Components:
- LAMB3 (Laminin subunit beta-3, UniProt Q13751), 1 copy
- LAMC2 (Laminin subunit gamma-2, UniProt Q13753), 1 copy
- LAMA3 (Laminin subunit alpha-3, UniProt Q16787-2), 1 copy

Reactome: R-HSA-216001
Evidence: biological system reconstruction evidence based on inference from background scientific knowledge used in manual assertion (ECO:0005547)
References: PMID 17453709